Mcm7 (MGI:MGI:1298398)
GO-CAM causal activity model. Organism: Mus musculus.

Annotated activities:
- Mcm7 acts causally upstream of or within cellular response to xenobiotic stimulus [direct assay: PMID 24726645]
- Mcm7 acts causally upstream of or within DNA replication [physical interaction: PMID 15917436]
- Mcm7 acts causally upstream of or within cell population proliferation [direct assay: PMID 12972605]
- Mcm7 has protein binding; input Mcm6 [physical interaction: PMID 15917436]
- Mcm7 has protein binding; input Mcm4 [physical interaction: PMID 15917436]
- Mcm7 has single-stranded DNA binding; input Mcm4 [physical interaction: PMID 15917436]
- Mcm7 has single-stranded DNA binding; input Mcm6 [physical interaction: PMID 15917436]
Other statements:
- Mcm7 (contributes to DNA helicase activity) [direct assay: PMID 15917436]
- Mcm7 (located in nucleus) [direct assay: PMID 12972605]